CYP17A1-AS1 (Homo sapiens): relations recorded in Comparative Toxicogenomics Database

CYP17A1-AS1 is affected by propofol [PMID 35238236].